iSbBS512_1146: Nucleotide Salvage Pathway
Organism: Shigella boydii CDC 3083-94
124 reactions and 63 genes.

- AMP + ATP ⇌ 2 ADP in the cytosol. Adenylate kinase (EC 2.7.4.3), encoded by adk. Rhea 12975, 12973; KEGG R00127; MetaNetX MNXR95450.
- AMP + GTP ⇌ ADP + GDP in the cytosol. Adentylate kinase (GTP) (EC 2.7.4.10, 2.7.4.4), encoded by adk. Rhea 29865, 29863; MetaNetX MNXR95452.
- ATP → CAMP + Diphosphate in the cytosol. Adenylate cyclase (EC 4.6.1.1), encoded by cyaA. Rhea 15389, 15390; KEGG R00089; MetaNetX MNXR95444.
- CAMP + H2O → AMP + H+ in the cytosol. 3',5'-cyclic-nucleotide phosphodiesterase (EC 3.1.4.53, 3.1.4.17), encoded by dos. Rhea 25278, 25280; KEGG R00191; MetaNetX MNXR95886.
- ADPribose + H2O → AMP + 2 H+ + Alpha-D-Ribose 5-phosphate in the cytosol. ADPribose diphosphatase (EC 3.6.1.13), encoded by nudE or SbBS512_E3467. MetaNetX MNXR95480.
- AMP + H2O → Adenine + Alpha-D-Ribose 5-phosphate in the cytosol. AMP nucleosidase (EC 3.2.2.4), encoded by amn. MetaNetX MNXR95827.
- Adenine + H2O + H+ → Hypoxanthine + Ammonium in the cytosol. Adenine deaminase (EC 3.5.4.2), encoded by ade. Rhea 23690, 23689; KEGG R01244; MetaNetX MNXR95443.
- Hypoxanthine + 5-Phospho-alpha-D-ribose 1-diphosphate → IMP + Diphosphate in the cytosol. Hypoxanthine phosphoribosyltransferase (Hypoxanthine) (EC 2.4.2.8), encoded by gpt or hpt. Rhea 17976, 17974; KEGG R01132; MetaNetX MNXR100752.
- H2O + IMP → Inosine + Phosphate in the cytosol. 5'-nucleotidase (IMP) (EC 3.1.3.5, 3.1.3.99), encoded by surE. Rhea 27721, 27718; KEGG R01126; MetaNetX MNXR102030.
- H2O + Inosine → Hypoxanthine + D-Ribose in the cytosol. Inosine hydrolase (EC 3.2.2.8, 3.2.2.2, 3.2.2.1), encoded by rihC. Rhea 16658, 16657; KEGG R01770; MetaNetX MNXR100844.
- Inosine + Phosphate ⇌ Hypoxanthine + Alpha-D-Ribose 1-phosphate in the cytosol. Purine-nucleoside phosphorylase (Inosine) (EC 2.4.2.15, 2.4.2.1), encoded by deoD. Rhea 27649, 27647; KEGG R01863; MetaNetX MNXR103347.
- Deoxyinosine + Phosphate ⇌ 2-Deoxy-D-ribose 1-phosphate + Hypoxanthine in the cytosol. Purine-nucleoside phosphorylase (Deoxyinosine) (EC 2.4.2.1, 2.4.2.4), encoded by deoD. Rhea 27750, 27751; KEGG R02748; MetaNetX MNXR103348.
- Deoxyuridine + Phosphate ⇌ 2-Deoxy-D-ribose 1-phosphate + Uracil in the cytosol. Deoxyuridine phosphorylase (EC 2.4.2.3, 2.4.2.1, 2.4.2.4, 2.4.2.2), encoded by deoA or deoD. Rhea 22825, 22824; KEGG R02484; MetaNetX MNXR97818.
- Deoxyadenosine + Phosphate ⇌ 2-Deoxy-D-ribose 1-phosphate + Adenine in the cytosol. Purine-nucleoside phosphorylase (Deoxyadenosine) (EC 2.4.2.1), encoded by deoD. Rhea 27743, 27742; KEGG R02557; MetaNetX MNXR103344.
- Deoxyguanosine + Phosphate ⇌ 2-Deoxy-D-ribose 1-phosphate + Guanine in the cytosol. Purine-nucleoside phosphorylase (Deoxyguanosine) (EC 2.4.2.1, 2.4.2.4), encoded by deoD. Rhea 27741, 27738; KEGG R01969; MetaNetX MNXR103346.
- Phosphate + Thymidine ⇌ 2-Deoxy-D-ribose 1-phosphate + Thymine in the cytosol. Thymidine phosphorylase (EC 2.4.2.4, 2.4.2.2), encoded by deoA. Rhea 16040, 16038; KEGG R01570; MetaNetX MNXR104887.
- Guanine + 5-Phospho-alpha-D-ribose 1-diphosphate → GMP + Diphosphate in the cytosol. Guanine phosphoribosyltransferase (EC 2.4.2.8, 2.4.2.7, 2.4.2.22), encoded by gpt or hpt. Rhea 25427, 25426; KEGG R01229; MetaNetX MNXR100409.
- ATP + GMP ⇌ ADP + GDP in the cytosol. Guanylate kinase (GMP:ATP) (EC 2.7.4.8), encoded by gmk. Rhea 20783, 20782; KEGG R00332; MetaNetX MNXR100144.
- GMP + H2O → Guanosine + Phosphate in the cytosol. 5'-nucleotidase (GMP) (EC 3.1.3.5), encoded by surE. Rhea 27715, 27716; KEGG R01227; MetaNetX MNXR100381.
- ATP + Guanosine → ADP + GMP + H+ in the cytosol. Guanosine kinase (EC 2.7.1.73), encoded by gsk. Rhea 27711, 27710; KEGG R01228; MetaNetX MNXR100432.
- Guanosine + Phosphate ⇌ Guanine + Alpha-D-Ribose 1-phosphate in the cytosol. Purine-nucleoside phosphorylase (Guanosine) (EC 2.4.2.15, 2.4.2.1), encoded by deoD. Rhea 13236, 13234; KEGG R02147; MetaNetX MNXR103345.
- Adenosine + Phosphate ⇌ Adenine + Alpha-D-Ribose 1-phosphate in the cytosol. Purine-nucleoside phosphorylase (Adenosine) (EC 2.4.2.1), encoded by deoD. Rhea 27644, 27645; KEGG R01561; MetaNetX MNXR103343.
- Adenine + 5-Phospho-alpha-D-ribose 1-diphosphate → AMP + Diphosphate in the cytosol. Adenine phosphoribosyltransferase (EC 2.4.2.8, 2.4.2.7), encoded by apt. Rhea 16610, 16612; KEGG R00190; MetaNetX MNXR95482.
- Phosphate + Uridine ⇌ Alpha-D-Ribose 1-phosphate + Uracil in the cytosol. Pyrimidine-nucleoside phosphorylase (uracil) (EC 2.4.2.3, 2.4.2.2), encoded by udp. Rhea 24391, 24388; KEGG R01876; MetaNetX MNXR103377.
- Phosphate + Xanthosine ⇌ Alpha-D-Ribose 1-phosphate + Xanthine in the cytosol. Purine-nucleoside phosphorylase (Xanthosine) (EC 2.4.2.1, 2.4.2.-), encoded by xapA. Rhea 27639, 27638; KEGG R02297; MetaNetX MNXR103349.
- 5-Phospho-alpha-D-ribose 1-diphosphate + Xanthine → Diphosphate + Xanthosine 5'-phosphate in the cytosol. Xanthine phosphoribosyltransferase (EC 2.4.2.8, 2.4.2.22), encoded by gpt. Rhea 10800, 10803; KEGG R02142; MetaNetX MNXR105243.
- H2O + Xanthosine 5'-phosphate → Phosphate + Xanthosine in the cytosol. 5'-nucleotidase (XMP) (EC 3.1.3.5), encoded by surE. Rhea 28532, 28530; KEGG R02719; MetaNetX MNXR102029.
- H2O + Xanthosine → D-Ribose + Xanthine in the cytosol. Xanthosine hydrolase (EC 3.2.2.1), encoded by rihC. Rhea 27994, 27995; KEGG R02143; MetaNetX MNXR105245.
- 5,6-dihydrouracil + NAD+ ⇌ H+ + NADH + Uracil in the cytosol. Dihydrouracil dehydrogenase (NAD) (EC 1.3.1.1), encoded by SbBS512_E0824 and SbBS512_E0825. Rhea 20189, 20192; KEGG R00977; MetaNetX MNXR97816.
- 5-Phospho-alpha-D-ribose 1-diphosphate + Uracil → Diphosphate + UMP in the cytosol. Uracil phosphoribosyltransferase (EC 2.4.2.9), encoded by upp. Rhea 13018, 13019; KEGG R00966; MetaNetX MNXR105142.
- H2O + UMP → Phosphate + Uridine in the cytosol. 5'-nucleotidase (UMP) (EC 3.1.3.5), encoded by surE or yjjG. Rhea 29362, 29360; KEGG R00963; MetaNetX MNXR102032.
- GTP + Uridine → GDP + H+ + UMP in the cytosol. Uridine kinase (GTP:Uridine) (EC 2.7.1.48), encoded by udk. Rhea 27650, 27651; KEGG R00968; MetaNetX MNXR105163.
- ATP + UMP ⇌ ADP + UDP in the cytosol. UMP kinase (EC 2.7.4.4, 2.7.4.22, 2.7.4.14), encoded by cmk or pyrH. Rhea 24400, 24402; KEGG R00158; MetaNetX MNXR105118.
- ATP + Inosine → ADP + H+ + IMP in the cytosol. Insosine kinase (EC 2.7.1.73), encoded by gsk. Rhea 21142, 21143; KEGG R01131; MetaNetX MNXR100845.
- 2 ATP + H+ → P1,P4-Bis(5'-adenosyl) tetraphosphate + Diphosphate in the cytosol. Ap4A synthetase (EC 2.7.7), encoded by SbBS512_E4641. Rhea 34936, 34935; MetaNetX MNXR95858.
- P1,P4-Bis(5'-adenosyl) tetraphosphate + H2O → 2 ADP + 2 H+ in the cytosol. Ap4A hydrolase (EC 3.6.1.41), encoded by apaH. Rhea 24254, 24253; KEGG R00125; MetaNetX MNXR95856.
- P1,P5-Bis(5'-adenosyl) pentaphosphate + H2O → ADP + ATP + 2 H+ in the cytosol. Ap5A hydrolase (EC 3.6.1.61), encoded by apaH. Rhea 30528, 30530; KEGG R09880; MetaNetX MNXR95859.
- ATP + H2O + H+ → ITP + Ammonium in the cytosol. ATP amine hydrolysis (spontaneous) (EC 3.5.4.17, 3.5.4.18), spontaneous (no gene). Rhea 13038, 13040; KEGG R00088; MetaNetX MNXR96130.
- AMP + ITP ⇌ ADP + IDP in the cytosol. Adentylate kinase (ITP), encoded by adk. Rhea 29868, 29870; MetaNetX MNXR95453.
- H2O + ITP → H+ + IMP + Diphosphate in the cytosol. Nucleoside triphosphate pyrophosphorylase (itp) (EC 3.6.1.8, 3.6.1.-, 3.6.1.9), encoded by rdgB. Rhea 29399, 29402; KEGG R00720; MetaNetX MNXR102056.
- H2O + ITP → H+ + IDP + Phosphate in the cytosol. Nucleoside-triphosphatase (ITP) (EC 3.6.1.5), encoded by rsgA or SbBS512_E4942. Rhea 28331, 28332; KEGG R00719; MetaNetX MNXR100892.
- Carbamate + 2 H+ → CO2 + Ammonium in the cytosol. Carbamate deaminase (EC 4.2.1.104, 3.5.1.110), spontaneous (no gene). Rhea 15652, 15651; KEGG R07316; MetaNetX MNXR96481.
- CMP + H2O → Cytosine + Alpha-D-Ribose 5-phosphate in the cytosol. CMP nucleosidase (EC 3.2.2.10), no gene assigned. MetaNetX MNXR96804.
- ATP + CMP ⇌ ADP + CDP in the cytosol. Cytidylate kinase (CMP) (EC 2.7.4.25, 2.7.4.14), encoded by cmk. Rhea 11603, 11601; KEGG R00512; MetaNetX MNXR97047.
- ATP + CDP ⇌ ADP + CTP in the cytosol. Nucleoside-diphosphate kinase (ATP:CDP) (EC 2.7.4.6), encoded by ndk or adk. Rhea 25240, 25239; KEGG R00570; MetaNetX MNXR101936.
- CTP + H2O → CMP + H+ + Diphosphate in the cytosol. Nucleoside triphosphate pyrophosphorylase (ctp) (EC 3.6.1.8, 3.6.1.9, 3.6.1.65), encoded by SbBS512_E3092. Rhea 27765, 27763; KEGG R00515; MetaNetX MNXR102053.
- CTP + H2O → CDP + H+ + Phosphate in the cytosol. Nucleoside-triphosphatase (CTP) (EC 3.6.1.5, 3.6.1.15), encoded by rsgA. Rhea 29389, 29387; KEGG R00569; MetaNetX MNXR102045.
- CDP + Reduced thioredoxin → DCDP + H2O + Oxidized thioredoxin in the cytosol. Ribonucleoside-diphosphate reductase (CDP) (EC 1.17.4.1), encoded by ((nrdA and nrdB) and trx) or ((nrdA and nrdB) and SbBS512_E2954). KEGG R02024; MetaNetX MNXR104064.
- ATP + DCMP ⇌ ADP + DCDP in the cytosol. Cytidylate kinase (dCMP) (EC 2.7.4.13, 2.7.4.14, 2.7.4.25), encoded by cmk. Rhea 25096, 25094; KEGG R01665; MetaNetX MNXR97053.
- ATP + DCDP ⇌ ADP + DCTP in the cytosol. Nucleoside-diphosphate kinase (ATP:dCDP) (EC 2.7.4.6), encoded by adk or ndk. Rhea 27678, 27681; KEGG R02326; MetaNetX MNXR101939.
- DCTP + H2O + H+ → DUTP + Ammonium in the cytosol. DCTP deaminase (EC 3.5.4.13), encoded by dcd. Rhea 22683, 22681; KEGG R02325; MetaNetX MNXR97201.
- DUTP + H2O → DUMP + H+ + Diphosphate in the cytosol. DUTP diphosphatase (EC 3.6.1.-, 3.6.1.23, 3.6.1.9), encoded by dut. Rhea 10251, 10249; KEGG R02100; MetaNetX MNXR97822.
- DUMP + H2O → Deoxyuridine + Phosphate in the cytosol. 5'-nucleotidase (dUMP) (EC 3.1.3.5, 3.1.3.89), encoded by yfbR or surE or yjjG. Rhea 29358, 29355; KEGG R02102; MetaNetX MNXR102028.
- ATP + Deoxyuridine → ADP + DUMP + H+ in the cytosol. Deoxyuridine kinase (ATP:Deoxyuridine) (EC 2.7.1.145, 2.7.1.21), encoded by tdk. Rhea 28209, 28206; KEGG R02099; MetaNetX MNXR97817.
- DUMP + 5,10-Methylenetetrahydrofolate → 7,8-Dihydrofolate + DTMP in the cytosol. Thymidylate synthase (EC 2.1.1.45), encoded by thyA. Rhea 12106, 12104; KEGG R02101; MetaNetX MNXR104889.
- ATP + DTMP ⇌ ADP + DTDP in the cytosol. DTMP kinase (EC 2.7.4.13, 2.7.4.12, 2.7.4.9), encoded by tmk. Rhea 13520, 13518; KEGG R02094; MetaNetX MNXR97804.
- ATP + DTDP ⇌ ADP + DTTP in the cytosol. Nucleoside-diphosphate kinase (ATP:dTDP) (EC 2.7.4.6), encoded by adk or ndk. Rhea 27682, 27684; KEGG R02093; MetaNetX MNXR101937.
- DTTP + H2O → DTMP + H+ + Diphosphate in the cytosol. Nucleoside triphosphate pyrophosphorylase (dttp) (EC 3.6.1.19, 3.6.1.9), encoded by SbBS512_E3092. Rhea 28537, 28534; KEGG R11323; MetaNetX MNXR97809.
- DTMP + H2O → Phosphate + Thymidine in the cytosol. 5'-nucleotidase (dTMP) (EC 3.1.3.35, 3.1.3.89, 3.1.3.5), encoded by yfbR or surE or yjjG. Rhea 11081, 11083; KEGG R01569; MetaNetX MNXR102035.
- ATP + Thymidine → ADP + DTMP + H+ in the cytosol. Thymidine kinase (ATP:thymidine) (EC 2.7.1.145, 2.7.1.21), encoded by tdk. Rhea 19130, 19132; KEGG R01567; MetaNetX MNXR104885.
- ATP + DUMP ⇌ ADP + DUDP in the cytosol. Uridylate kinase (dUMP) (EC 2.7.4.13, 2.7.4.4, 2.7.4.9), encoded by pyrH. Rhea 30658, 30655; KEGG R02098; MetaNetX MNXR105160.
- ATP + DUDP ⇌ ADP + DUTP in the cytosol. Nucleoside-diphosphate kinase (ATP:dUDP) (EC 2.7.4.6), encoded by ndk or adk. Rhea 28584, 28583; KEGG R02331; MetaNetX MNXR101938.
- DCTP + H2O → DCMP + H+ + Diphosphate in the cytosol. Nucleoside triphosphate pyrophosphorylase (dctp) (EC 3.6.1.9, 3.6.1.12, 3.6.1.65), encoded by SbBS512_E3092. Rhea 22637, 22636; KEGG R01668; MetaNetX MNXR97203.
- DCMP + H2O → Deoxycytidine + Phosphate in the cytosol. 5'-nucleotidase (dCMP) (EC 3.1.3.5, 3.1.3.89), encoded by surE or yfbR. Rhea 29364, 29365; KEGG R01664; MetaNetX MNXR102033.
- Deoxycytidine + H2O + H+ → Deoxyuridine + Ammonium in the cytosol. Deoxycytidine deaminase (EC 3.5.4.5), encoded by cdd. Rhea 13436, 13434; KEGG R02485; MetaNetX MNXR97207.
- CDP + Glutaredoxin (reduced) → DCDP + Glutaredoxin (oxidized) + H2O in the cytosol. Ribonucleoside-diphosphate reductase (CDP) (glutaredoxin), encoded by (grxA and (nrdE and nrdF)) or (grxC and (nrdE and nrdF)) or (SbBS512_E1850 and (nrdE and nrdF)) or (grxB and (nrdE and nrdF)). MetaNetX MNXR104065.
- CTP + 2 Flavodoxin reduced + 2 H+ → DCTP + 2 Flavodoxin semi oxidized + H2O in the cytosol. Ribonucleoside-triphosphate reductase (CTP) (flavodoxin), encoded by (fldA and fpr and nrdD and nrdG) or (fldB and fpr and nrdD and nrdG) or (fldA and nrdD) or (fldB and nrdD). MetaNetX MNXR104078.
- GTP + H2O + H+ → Ammonium + XTP in the cytosol. GTP amine hydrolysis (spontaneous), spontaneous (no gene). MetaNetX MNXR100459.
- H2O + XTP → H+ + Diphosphate + Xanthosine 5'-phosphate in the cytosol. Nucleoside triphosphate pyrophosphorylase (xtp) (EC 3.6.1.66, 3.6.1.-), encoded by rdgB. Rhea 28613, 28610; KEGG R02720; MetaNetX MNXR102051.
- H2O + XTP → H+ + Phosphate + XDP in the cytosol. Nucleoside-triphosphatase (XTP) (EC 3.6.1), encoded by SbBS512_E4942. Rhea 28406, 28409; MetaNetX MNXR102041.
- GTP → 3',5'-Cyclic GMP + Diphosphate in the cytosol. Guanylate cyclase (EC 4.6.1.2, 4.6.1.1), no gene assigned. Rhea 13668, 13667; KEGG R00434; MetaNetX MNXR100463.
- 3',5'-Cyclic GMP + H2O → GMP + H+ in the cytosol. 3',5'-cyclic-nucleotide phosphodiesterase (EC 3.1.4.35, 3.1.4.17), encoded by dos. Rhea 16957, 16958; KEGG R01234; MetaNetX MNXR100078.
- P1,P4-Bis(5'-guanosyl) tetraphosphate + H2O → 2 GDP + 2 H+ in the cytosol. Gp4G hydrolase, encoded by apaH. Rhea 30204, 30205; MetaNetX MNXR100398.
- H+ + Malonate semialdehyde + NADPH → 3-Hydroxypropanoate + NADP+ in the cytosol. Malonic semialdehyde reductase (EC 1.1.1.298, 1.1.1.-), encoded by SbBS512_E1701. Rhea 26439, 26438; KEGG R09289; MetaNetX MNXR101737.
- ATP + GDP ⇌ ADP + GTP in the cytosol. Nucleoside-diphosphate kinase (ATP:GDP) (EC 2.7.4.6), encoded by adk or ndk. Rhea 27689, 27686; KEGG R00330; MetaNetX MNXR96119.
- ATP + UDP ⇌ ADP + UTP in the cytosol. Nucleoside-diphosphate kinase (ATP:UDP) (EC 2.7.4.6), encoded by adk or ndk. Rhea 25101, 25098; KEGG R00156; MetaNetX MNXR101935.
- H2O + UTP → H+ + Diphosphate + UMP in the cytosol. Nucleoside triphosphate pyrophosphorylase (utp) (EC 3.6.1.8, 3.6.1.9), encoded by SbBS512_E3092. Rhea 29397, 29398; KEGG R00662; MetaNetX MNXR102055.
- 2 Flavodoxin reduced + 2 H+ + UTP → DUTP + 2 Flavodoxin semi oxidized + H2O in the cytosol. Ribonucleoside-triphosphate reductase (UTP) (flavodoxin), encoded by (fldA and fpr and nrdD and nrdG) or (fldB and fpr and nrdD and nrdG) or (fldA and nrdD) or (fldB and nrdD). MetaNetX MNXR104081.
- ATP + H+ + Nicotinate D-ribonucleotide ⇌ Deamino-NAD+ + Diphosphate in the cytosol. Nicotinate-nucleotide adenylyltransferase (EC 2.7.7.18, 2.7.7.1), encoded by nadD. Rhea 22863, 22861; KEGG R03005; MetaNetX MNXR101978.
- GTP + H2O → GMP + H+ + Diphosphate in the cytosol. Nucleoside triphosphate pyrophosphorylase (gtp) (EC 3.6.1.8, 3.6.1.-, 3.6.1.9), encoded by mutT or SbBS512_E3092. Rhea 29391, 29392; KEGG R00426; MetaNetX MNXR102052.
- ATP + H2O → AMP + H+ + Diphosphate in the cytosol. Nucleoside triphosphate pyrophosphorylase (atp) (EC 3.6.1.8, 3.6.1.9), encoded by SbBS512_E3092. Rhea 14248, 14247; KEGG R00087; MetaNetX MNXR102054.
- GTP + H2O → Guanosine + Inorganic triphosphate in the cytosol. Nucleoside triphosphate tripolyhydrolase, encoded by dgt. Rhea 30562, 30559; MetaNetX MNXR102058.
- H2O + Xanthosine 5'-phosphate → Phosphate + Xanthosine in the periplasm. 5'-nucleotidase (XMP) (EC 3.1.3.5), encoded by ushA or aphA. Rhea 28532, 28530; KEGG R02719; MetaNetX MNXR102029.
- H2O + IMP → Inosine + Phosphate in the periplasm. 5'-nucleotidase (IMP) (EC 3.1.3.5, 3.1.3.99), encoded by ushA or aphA. Rhea 27721, 27718; KEGG R01126; MetaNetX MNXR102030.
- DIMP C10H12N4O7P + H2O → Deoxyinosine + Phosphate in the periplasm. 5'-nucleotidase (dIMP) (periplasm), encoded by ushA or aphA. Rhea 29386, 29384; MetaNetX MNXR102031.
- DUMP + H2O → Deoxyuridine + Phosphate in the periplasm. 5'-nucleotidase (dUMP) (EC 3.1.3.5, 3.1.3.89), encoded by ushA or aphA. Rhea 29358, 29355; KEGG R02102; MetaNetX MNXR102028.
- H2O + UMP → Phosphate + Uridine in the periplasm. 5'-nucleotidase (UMP) (EC 3.1.3.5), encoded by ushA or aphA. Rhea 29362, 29360; KEGG R00963; MetaNetX MNXR102032.
- DCMP + H2O → Deoxycytidine + Phosphate in the periplasm. 5'-nucleotidase (dCMP) (EC 3.1.3.5, 3.1.3.89), encoded by ushA or aphA. Rhea 29364, 29365; KEGG R01664; MetaNetX MNXR102033.
- CMP + H2O → Cytidine + Phosphate in the cytosol. 5'-nucleotidase (CMP) (EC 3.1.3.5, 3.1.3.91), encoded by surE. Rhea 29370, 29368; KEGG R00511; MetaNetX MNXR102034.
- Cytidine + H2O + H+ → Ammonium + Uridine in the cytosol. Cytidine deaminase (EC 3.5.4.5), encoded by cdd. Rhea 16069, 16070; KEGG R01878; MetaNetX MNXR97039.
- Cytidine + GTP → CMP + GDP + H+ in the cytosol. Cytidine kinase (GTP) (EC 2.7.1.48, 2.7.1.213), encoded by udk. Rhea 28165, 28164; KEGG R00517; MetaNetX MNXR97042.
- CMP + H2O → Cytidine + Phosphate in the periplasm. 5'-nucleotidase (CMP) (EC 3.1.3.5, 3.1.3.91), encoded by ushA or aphA. Rhea 29370, 29368; KEGG R00511; MetaNetX MNXR102034.
- DTMP + H2O → Phosphate + Thymidine in the periplasm. 5'-nucleotidase (dTMP) (EC 3.1.3.35, 3.1.3.89, 3.1.3.5), encoded by ushA or aphA. Rhea 11081, 11083; KEGG R01569; MetaNetX MNXR102035.
- DAMP + H2O → Deoxyadenosine + Phosphate in the periplasm. 5'-nucleotidase (dAMP) (EC 3.1.3.5, 3.1.3.89), encoded by ushA or aphA. Rhea 29371, 29374; KEGG R02088; MetaNetX MNXR102036.
- AMP + H2O → Adenosine + Phosphate in the cytosol. 5'-nucleotidase (AMP) (EC 3.1.3.5), encoded by surE. Rhea 29376, 29378; KEGG R00183; MetaNetX MNXR102037.
- Adenosine + H2O + H+ → Inosine + Ammonium in the cytosol. Adenosine deaminase (EC 3.5.4.4), encoded by add. Rhea 24411, 24408; KEGG R01560; MetaNetX MNXR95432.
- Adenosine + ATP → ADP + AMP + H+ in the cytosol. Adenosine kinase (EC 2.7.1.74, 2.7.1.20), encoded by adk. Rhea 20827, 20824; KEGG R00185; MetaNetX MNXR95456.
- AMP + H2O → Adenosine + Phosphate in the periplasm. 5'-nucleotidase (AMP) (EC 3.1.3.5), encoded by ushA or aphA. Rhea 29376, 29378; KEGG R00183; MetaNetX MNXR102037.
- DGMP + H2O → Deoxyguanosine + Phosphate in the periplasm. 5'-nucleotidase (dGMP) (EC 3.1.3.5, 3.1.3.89), encoded by ushA or aphA. Rhea 29382, 29380; KEGG R01968; MetaNetX MNXR102038.
- GMP + H2O → Guanosine + Phosphate in the periplasm. 5'-nucleotidase (GMP) (EC 3.1.3.5), encoded by ushA or aphA. Rhea 27715, 27716; KEGG R01227; MetaNetX MNXR100381.
- GTP + H2O → GDP + H+ + Phosphate in the cytosol. Nucleoside-triphosphatase (GTP) (EC 3.6.1.5, 3.6.5.5, 3.6.1.15, 3.6.5.3, 3.6.5.1, 3.6.5.2, 3.6.5.6, 3.6.5.4), encoded by rsgA. Rhea 19669, 19671; KEGG R00335; MetaNetX MNXR102043.
- GTP + H2O → GDP + H+ + Phosphate in the periplasm. Nucleoside-triphosphatase (GTP) (periplasm) (EC 3.6.1.5, 3.6.5.5, 3.6.1.15, 3.6.5.3, 3.6.5.1, 3.6.5.2, 3.6.5.6, 3.6.5.4), encoded by appA. Rhea 19669, 19671; KEGG R00335; MetaNetX MNXR102043.
- ADP + Glutaredoxin (reduced) → DADP + Glutaredoxin (oxidized) + H2O in the cytosol. Ribonucleoside-diphosphate reductase (ADP) (glutaredoxin), encoded by (grxB and (nrdE and nrdF)) or (grxC and (nrdE and nrdF)) or (SbBS512_E1850 and (nrdE and nrdF)) or (grxA and (nrdE and nrdF)). MetaNetX MNXR104061.
- ATP + DAMP ⇌ ADP + DADP in the cytosol. Deoxyadenylate kinase (EC 2.7.4.11, 2.7.4.13, 2.7.4.3), encoded by adk. Rhea 23100, 23103; KEGG R01547; MetaNetX MNXR96117.
- ATP + DADP ⇌ ADP + DATP in the cytosol. Nucleoside-diphosphate kinase (ATP:dADP) (EC 2.7.4.6), encoded by adk or ndk. Rhea 27675, 27674; KEGG R01137; MetaNetX MNXR101940.
- DATP + H2O + H+ → DITP(4-) + Ammonium in the cytosol. DATP amine hydrolysis (spontaneous), spontaneous (no gene). MetaNetX MNXR97174.
- DITP(4-) + H2O → DIMP C10H12N4O7P + H+ + Diphosphate in the cytosol. Nucleoside triphosphate pyrophosphorylase (ditp) (EC 3.6.1.66, 3.6.1.-), encoded by rdgB. Rhea 28343, 28342; KEGG R03531; MetaNetX MNXR102050.
- DIMP C10H12N4O7P + H2O → Deoxyinosine + Phosphate in the cytosol. 5'-nucleotidase (dIMP), encoded by yfbR or surE. Rhea 29386, 29384; MetaNetX MNXR102031.
- DITP(4-) + H2O → DIDP; 2'-deoxyinosine-5'-diphosphate(3-) + H+ + Phosphate in the cytosol. Nucleoside-triphosphatase (dITP), encoded by SbBS512_E4942. Rhea 30862, 30860; MetaNetX MNXR102040.
- DATP + H2O → DAMP + H+ + Diphosphate in the cytosol. Nucleoside triphosphate pyrophosphorylase (datp) (EC 3.6.1.19, 3.6.1.9), encoded by SbBS512_E3092 or nudB. Rhea 28336, 28337; MetaNetX MNXR97173.
- DAMP + H2O → Deoxyadenosine + Phosphate in the cytosol. 5'-nucleotidase (dAMP) (EC 3.1.3.5, 3.1.3.89), encoded by yfbR or surE. Rhea 29371, 29374; KEGG R02088; MetaNetX MNXR102036.
- Deoxyadenosine + H2O + H+ → Deoxyinosine + Ammonium in the cytosol. Deoxyadenosine deaminase (EC 3.5.4.4), encoded by add. Rhea 28193, 28190; KEGG R02556; MetaNetX MNXR97076.
- GDP + Reduced thioredoxin → DGDP + H2O + Oxidized thioredoxin in the cytosol. Ribonucleoside-diphosphate reductase (GDP) (EC 1.17.4.1), encoded by ((nrdA and nrdB) and trx) or ((nrdA and nrdB) and SbBS512_E2954). KEGG R02019; MetaNetX MNXR104062.
- ATP + DGMP ⇌ ADP + DGDP in the cytosol. Deoxyguanylate kinase (dGMP:ATP) (EC 2.7.4.13, 2.7.4.12, 2.7.4.8), encoded by gmk. Rhea 12697, 12699; KEGG R02090; MetaNetX MNXR97320.
- ATP + DGDP ⇌ ADP + DGTP in the cytosol. Nucleoside-diphosphate kinase (ATP:dGDP) (EC 2.7.4.6), encoded by adk or ndk. Rhea 27692, 27690; KEGG R01857; MetaNetX MNXR96118.
- DGTP + H2O → DGMP + H+ + Diphosphate in the cytosol. Nucleoside triphosphate pyrophosphorylase (dgtp) (EC 3.6.1.-, 3.6.1.19, 3.6.1.9), encoded by mutT or SbBS512_E3092. Rhea 28364, 28363; KEGG R01855; MetaNetX MNXR102049.
- DGMP + H2O → Deoxyguanosine + Phosphate in the cytosol. 5'-nucleotidase (dGMP) (EC 3.1.3.5, 3.1.3.89), encoded by yfbR or surE. Rhea 29382, 29380; KEGG R01968; MetaNetX MNXR102038.
- DGTP + H2O → Deoxyguanosine + Inorganic triphosphate in the cytosol. Nucleoside triphosphate tripolyhydrolase (EC 3.1.5.1), encoded by dgt. Rhea 15196, 15195; KEGG R01856; MetaNetX MNXR102057.
- GDP + Glutaredoxin (reduced) → DGDP + Glutaredoxin (oxidized) + H2O in the cytosol. Ribonucleoside-diphosphate reductase (GDP) (glutaredoxin), encoded by (grxA and (nrdE and nrdF)) or (grxC and (nrdE and nrdF)) or (grxB and (nrdE and nrdF)) or (SbBS512_E1850 and (nrdE and nrdF)). MetaNetX MNXR104063.
- Reduced thioredoxin + UDP → DUDP + H2O + Oxidized thioredoxin in the cytosol. Ribonucleoside-diphosphate reductase (UDP) (EC 1.17.4.1), encoded by ((nrdA and nrdB) and trx) or ((nrdA and nrdB) and SbBS512_E2954). KEGG R02018; MetaNetX MNXR104066.
- Glutaredoxin (reduced) + UDP → DUDP + Glutaredoxin (oxidized) + H2O in the cytosol. Ribonucleoside-diphosphate reductase (UDP) (glutaredoxin), encoded by (grxA and (nrdE and nrdF)) or (grxB and (nrdE and nrdF)) or (grxC and (nrdE and nrdF)) or (SbBS512_E1850 and (nrdE and nrdF)). MetaNetX MNXR104067.
- ATP + 2 Flavodoxin reduced + 2 H+ → DATP + 2 Flavodoxin semi oxidized + H2O in the cytosol. Ribonucleoside-triphosphate reductase (ATP) (flavodoxin), encoded by (fldA and fpr and nrdD and nrdG) or (fldB and fpr and nrdD and nrdG) or (fldA and nrdD) or (fldB and nrdD). MetaNetX MNXR104072.
- 2 Flavodoxin reduced + GTP + 2 H+ → DGTP + 2 Flavodoxin semi oxidized + H2O in the cytosol. Ribonucleoside-triphosphate reductase (GTP) (flavodoxin), encoded by (fldA and fpr and nrdD and nrdG) or (fldB and fpr and nrdD and nrdG) or (fldA and nrdD) or (fldB and nrdD). MetaNetX MNXR104075.
- ADP + Reduced thioredoxin → DADP + H2O + Oxidized thioredoxin in the cytosol. Ribonucleoside-diphosphate reductase (ADP) (EC 1.17.4.1), encoded by ((nrdA and nrdB) and SbBS512_E2954) or ((nrdA and nrdB) and trx). KEGG R02017; MetaNetX MNXR104060.